fshr (ZFIN:ZDB-GENE-020423-5)
Organism: Danio rerio
Type: Gene Ontology causal activity model

Annotated activities:
- fshr has follicle-stimulating hormone receptor activity [direct assay: PMID 15728794]
- fshr acts causally upstream of or within female gonad development [mutant phenotype: PMID 26452104]
- fshr acts causally upstream of or within male gonad development [mutant phenotype: PMID 25993524]
- fshr acts causally upstream of or within spermatogenesis [genetic interaction: PMID 26452104]
- fshr acts causally upstream of or within ovarian follicle development [mutant phenotype: PMID 25993524]